Peptidoglycan biosynthesis in Polaromonas naphthalenivorans (strain CJ2)

Class: Cell wall biogenesis

Member: D-alanine--D-alanine ligase, gene ddl (Pnap_3415), UniProt A1VST4, EC 6.3.2.4
  2 D-alanine + ATP = D-alanyl-D-alanine + ADP + phosphate + H(+) [RHEA:11224]
  Cofactors: Mg(2+), Mn(2+)
  Location: Cytoplasm
  Evidence for the pathway: by sequence model
Member: Phospho-N-acetylmuramoyl-pentapeptide-transferase, gene mraY (Pnap_3420), UniProt A1VST9, EC 2.7.8.13
  UDP-N-acetyl-alpha-D-muramoyl-L-alanyl-gamma-D-glutamyl-meso-2,6-diaminopimeloyl-D-alanyl-D-alanine + di-trans,octa-cis-undecaprenyl phosphate = di-trans,octa-cis-undecaprenyl diphospho-N-acetyl-alpha-D-muramoyl-L-alanyl-D-glutamyl-meso-2,6-diaminopimeloyl-D-alanyl-D-alanine + UMP [RHEA:28386]
  Cofactors: Mg(2+)
  Location: Cell inner membrane; Multi-pass membrane protein
  Evidence for the pathway: by sequence model
Member: UDP-N-acetylglucosamine 1-carboxyvinyltransferase, gene murA (Pnap_0694), UniProt A1VK35, EC 2.5.1.7
  phosphoenolpyruvate + UDP-N-acetyl-alpha-D-glucosamine = UDP-N-acetyl-3-O-(1-carboxyvinyl)-alpha-D-glucosamine + phosphate [RHEA:18681]
  Location: Cytoplasm
  Function: Cell wall formation. Adds enolpyruvyl to UDP-N-acetylglucosamine.
  Evidence for the pathway: by sequence model
Member: UDP-N-acetylmuramate--L-alanine ligase, gene murC (Pnap_3416), UniProt A1VST5, EC 6.3.2.8
  UDP-N-acetyl-alpha-D-muramate + L-alanine + ATP = UDP-N-acetyl-alpha-D-muramoyl-L-alanine + ADP + phosphate + H(+) [RHEA:23372]
  Location: Cytoplasm
  Function: Cell wall formation.
  Evidence for the pathway: by sequence model
Member: UDP-N-acetylglucosamine--N-acetylmuramyl-(pentapeptide) pyrophosphoryl-undecaprenol N-acetylglucosamine transferase, gene murG (Pnap_3417), UniProt A1VST6, EC 2.4.1.227
  di-trans,octa-cis-undecaprenyl diphospho-N-acetyl-alpha-D-muramoyl-L-alanyl-D-glutamyl-meso-2,6-diaminopimeloyl-D-alanyl-D-alanine + UDP-N-acetyl-alpha-D-glucosamine = di-trans,octa-cis-undecaprenyl diphospho-[N-acetyl-alpha-D-glucosaminyl-(1->4)]-N-acetyl-alpha-D-muramoyl-L-alanyl-D-glutamyl-meso-2,6-diaminopimeloyl-D-alanyl-D-alanine + UDP + H(+) [RHEA:31227]
  Location: Cell inner membrane; Peripheral membrane protein; Cytoplasmic side
  Function: Cell wall formation. Catalyzes the transfer of a GlcNAc subunit on undecaprenyl-pyrophosphoryl-MurNAc-pentapeptide (lipid intermediate I) to form undecaprenyl-pyrophosphoryl-MurNAc-(pentapeptide)GlcNAc (lipid intermediate II).
  Evidence for the pathway: by sequence model
